Transport (pathway) (part 5 of 10)

ModelSEED model template for mycobacteria. Each reaction is followed by the functional roles that bring it into a model.

H2O [inside] + ATP [inside] + 3-Amino-2,3,6-trideoxy-L-lyxo-hexose [outside] => ADP [inside] + Phosphate [inside] + H+ [inside] + 3-Amino-2,3,6-trideoxy-L-lyxo-hexose [inside] (rxn18416; gapfilling)
H2O [inside] + ATP [inside] + alpha-D-fucopyranose [outside] => ADP [inside] + Phosphate [inside] + H+ [inside] + alpha-D-fucopyranose [inside] (rxn18417; gapfilling)
H2O [inside] + ATP [inside] + alpha-D-Lyxose [outside] => ADP [inside] + Phosphate [inside] + H+ [inside] + alpha-D-Lyxose [inside] (rxn18418; gapfilling)
H2O [inside] + ATP [inside] + N-Acetyl-D-chondrosamine [outside] => ADP [inside] + Phosphate [inside] + H+ [inside] + N-Acetyl-D-chondrosamine [inside] (rxn18419; gapfilling)
H2O [inside] + ATP [inside] + L-Glucose [outside] => ADP [inside] + Phosphate [inside] + H+ [inside] + L-Glucose [inside] (rxn18420; gapfilling)
H2O [inside] + ATP [inside] + 2-Deoxy-D-galactose [outside] => ADP [inside] + Phosphate [inside] + H+ [inside] + 2-Deoxy-D-galactose [inside] (rxn18421; gapfilling)
H2O [inside] + ATP [inside] + L-ribose [outside] => ADP [inside] + Phosphate [inside] + H+ [inside] + L-ribose [inside] (rxn18422; gapfilling)
H2O [inside] + ATP [inside] + N-Acetyl-D-galactosamine 1-phosphate [outside] => ADP [inside] + Phosphate [inside] + H+ [inside] + N-Acetyl-D-galactosamine 1-phosphate [inside] (rxn18423; gapfilling)
H2O [inside] + ATP [inside] + 3,6-anhydrogalactofuranose [outside] => ADP [inside] + Phosphate [inside] + H+ [inside] + 3,6-anhydrogalactofuranose [inside] (rxn18424; gapfilling)
H2O [inside] + ATP [inside] + Colitose [outside] => ADP [inside] + Phosphate [inside] + H+ [inside] + Colitose [inside] (rxn18425; gapfilling)
H2O [inside] + ATP [inside] + Abequose [outside] => ADP [inside] + Phosphate [inside] + H+ [inside] + Abequose [inside] (rxn18426; gapfilling)
H2O [inside] + ATP [inside] + tyvelose [outside] => ADP [inside] + Phosphate [inside] + H+ [inside] + tyvelose [inside] (rxn18427; gapfilling)
H2O [inside] + ATP [inside] + 3,6-dideoxy-L-arabino-hexose [outside] => ADP [inside] + Phosphate [inside] + H+ [inside] + 3,6-dideoxy-L-arabino-hexose [inside] (rxn18428; gapfilling)
H2O [inside] + ATP [inside] + (3,6-dideoxy-4-C-(1-hydroxyethyl)-D-xylo-hexose [outside] => ADP [inside] + Phosphate [inside] + H+ [inside] + (3,6-dideoxy-4-C-(1-hydroxyethyl)-D-xylo-hexose [inside] (rxn18429; gapfilling)
H2O [inside] + ATP [inside] + 3,6-dideoxy-D-ribo-hexose [outside] => ADP [inside] + Phosphate [inside] + H+ [inside] + 3,6-dideoxy-D-ribo-hexose [inside] (rxn18431; gapfilling)
H2O [inside] + ATP [inside] + L-Sorbose [outside] => ADP [inside] + Phosphate [inside] + H+ [inside] + L-Sorbose [inside] (rxn18432; gapfilling)
H2O [inside] + ATP [inside] + Sorbose [outside] => ADP [inside] + Phosphate [inside] + H+ [inside] + Sorbose [inside] (rxn18433; gapfilling)
H2O [inside] + ATP [inside] + beta-L-fucopyranose [outside] => ADP [inside] + Phosphate [inside] + H+ [inside] + beta-L-fucopyranose [inside] (rxn18434; gapfilling)
H2O [inside] + ATP [inside] + beta-D-Ribofuranose [outside] => ADP [inside] + Phosphate [inside] + H+ [inside] + beta-D-Ribofuranose [inside] (rxn18435; gapfilling)
H2O [inside] + ATP [inside] + Ribose [outside] => ADP [inside] + Phosphate [inside] + H+ [inside] + Ribose [inside] (rxn18436; gapfilling)
H2O [inside] + ATP [inside] + beta-L-Rhamnose [outside] => ADP [inside] + Phosphate [inside] + H+ [inside] + beta-L-Rhamnose [inside] (rxn18437; gapfilling)
H2O [inside] + ATP [inside] + N-Acetyl-alpha-neuraminate [outside] => ADP [inside] + Phosphate [inside] + H+ [inside] + N-Acetyl-alpha-neuraminate [inside] (rxn18438; gapfilling)
H2O [inside] + ATP [inside] + N-Acetyl-beta-neuraminate [outside] => ADP [inside] + Phosphate [inside] + H+ [inside] + N-Acetyl-beta-neuraminate [inside] (rxn18439; gapfilling)
H2O [inside] + ATP [inside] + beta-D-galactopyranoside, 1-methylethyl [outside] => ADP [inside] + Phosphate [inside] + H+ [inside] + beta-D-galactopyranoside, 1-methylethyl [inside] (rxn18440; gapfilling)
H2O [inside] + ATP [inside] + 2-deoxy-2-fluoro-beta-D-galactopyranosyl fluoride [outside] => ADP [inside] + Phosphate [inside] + H+ [inside] + 2-deoxy-2-fluoro-beta-D-galactopyranosyl fluoride [inside] (rxn18441; gapfilling)
H2O [inside] + ATP [inside] + 2-aminogalactopyranose [outside] => ADP [inside] + Phosphate [inside] + H+ [inside] + 2-aminogalactopyranose [inside] (rxn18442; gapfilling)
H2O [inside] + ATP [inside] + 1,5-anhydro-2-deoxy-D-lyxo-hex-1-enitol [outside] => ADP [inside] + Phosphate [inside] + H+ [inside] + 1,5-anhydro-2-deoxy-D-lyxo-hex-1-enitol [inside] (rxn18443; gapfilling)
H2O [inside] + ATP [inside] + 6-deoxy-D-sorbose [outside] => ADP [inside] + Phosphate [inside] + H+ [inside] + 6-deoxy-D-sorbose [inside] (rxn18444; gapfilling)
H2O [inside] + ATP [inside] + 5'-deoxyribose [outside] => ADP [inside] + Phosphate [inside] + H+ [inside] + 5'-deoxyribose [inside] (rxn18445; gapfilling)
H2O [inside] + ATP [inside] + beta-D-galactofuranose [outside] => ADP [inside] + Phosphate [inside] + H+ [inside] + beta-D-galactofuranose [inside] (rxn18446; gapfilling)
H2O [inside] + ATP [inside] + alpha-D-galactofuranose [outside] => ADP [inside] + Phosphate [inside] + H+ [inside] + alpha-D-galactofuranose [inside] (rxn18447; gapfilling)
H2O [inside] + ATP [inside] + L-Gulose [outside] => ADP [inside] + Phosphate [inside] + H+ [inside] + L-Gulose [inside] (rxn18448; gapfilling)
H2O [inside] + ATP [inside] + D-Erythrulose [outside] => ADP [inside] + Phosphate [inside] + H+ [inside] + D-Erythrulose [inside] (rxn18449; gapfilling)
H2O [inside] + ATP [inside] + D-Ribulose [outside] => ADP [inside] + Phosphate [inside] + H+ [inside] + D-Ribulose [inside] (rxn18450; gapfilling)
H2O [inside] + ATP [inside] + alpha-D-talose [outside] => ADP [inside] + Phosphate [inside] + H+ [inside] + alpha-D-talose [inside] (rxn18451; gapfilling)
H2O [inside] + ATP [inside] + D-Lyxulose [outside] => ADP [inside] + Phosphate [inside] + H+ [inside] + D-Lyxulose [inside] (rxn18452; gapfilling)
H2O [inside] + ATP [inside] + D-Erythrose [outside] => ADP [inside] + Phosphate [inside] + H+ [inside] + D-Erythrose [inside] (rxn18453; gapfilling)
H2O [inside] + ATP [inside] + L-Erythrulose [outside] => ADP [inside] + Phosphate [inside] + H+ [inside] + L-Erythrulose [inside] (rxn18454; gapfilling)
H2O [inside] + ATP [inside] + D-Chondrosamine [outside] => ADP [inside] + Phosphate [inside] + H+ [inside] + D-Chondrosamine [inside] (rxn18455; gapfilling)
H2O [inside] + ATP [inside] + beta D-Galactose [outside] => ADP [inside] + Phosphate [inside] + H+ [inside] + beta D-Galactose [inside] (rxn18456; gapfilling)
H2O [inside] + ATP [inside] + beta-D-Glucose [outside] => ADP [inside] + Phosphate [inside] + H+ [inside] + beta-D-Glucose [inside] (rxn18457; gapfilling)
H2O [inside] + ATP [inside] + D-Glyceraldehyde [outside] => ADP [inside] + Phosphate [inside] + H+ [inside] + D-Glyceraldehyde [inside] (rxn18458; gapfilling)
H2O [inside] + ATP [inside] + D-Gulose [outside] => ADP [inside] + Phosphate [inside] + H+ [inside] + D-Gulose [inside] (rxn18459; gapfilling)
H2O [inside] + ATP [inside] + D-Idose [outside] => ADP [inside] + Phosphate [inside] + H+ [inside] + D-Idose [inside] (rxn18460; gapfilling)
H2O [inside] + ATP [inside] + L-Fuculose [outside] => ADP [inside] + Phosphate [inside] + H+ [inside] + L-Fuculose [inside] (rxn18461; gapfilling)
H2O [inside] + ATP [inside] + beta-L-galactose [outside] => ADP [inside] + Phosphate [inside] + H+ [inside] + beta-L-galactose [inside] (rxn18462; gapfilling)
H2O [inside] + ATP [inside] + L-Glycerose [outside] => ADP [inside] + Phosphate [inside] + H+ [inside] + L-Glycerose [inside] (rxn18463; gapfilling)
H2O [inside] + ATP [inside] + beta-L-lyxopyranose [outside] => ADP [inside] + Phosphate [inside] + H+ [inside] + beta-L-lyxopyranose [inside] (rxn18464; gapfilling)
H2O [inside] + ATP [inside] + L-Ribulose [outside] => ADP [inside] + Phosphate [inside] + H+ [inside] + L-Ribulose [inside] (rxn18465; gapfilling)
H2O [inside] + ATP [inside] + C11476 [outside] => ADP [inside] + Phosphate [inside] + H+ [inside] + C11476 [inside] (rxn18466; gapfilling)
H2O [inside] + ATP [inside] + L-Lyxulose [outside] => ADP [inside] + Phosphate [inside] + H+ [inside] + L-Lyxulose [inside] (rxn18467; gapfilling)
H2O [inside] + ATP [inside] + D-Lyxose [outside] => ADP [inside] + Phosphate [inside] + H+ [inside] + D-Lyxose [inside] (rxn18468; gapfilling)
H2O [inside] + ATP [inside] + N-Acetyl-alpha-D-glucosamine 1-phosphate [outside] => ADP [inside] + Phosphate [inside] + H+ [inside] + N-Acetyl-alpha-D-glucosamine 1-phosphate [inside] (rxn18469; gapfilling)
H2O [inside] + ATP [inside] + N-Acetyl-beta-D-glucosamine [outside] => ADP [inside] + Phosphate [inside] + H+ [inside] + N-Acetyl-beta-D-glucosamine [inside] (rxn18470; gapfilling)
H2O [inside] + ATP [inside] + N-acetyl-beta-D-mannosamine [outside] => ADP [inside] + Phosphate [inside] + H+ [inside] + N-acetyl-beta-D-mannosamine [inside] (rxn18471; gapfilling)
H2O [inside] + ATP [inside] + N-Acetylmuramate [outside] => ADP [inside] + Phosphate [inside] + H+ [inside] + N-Acetylmuramate [inside] (rxn18472; gapfilling)
H2O [inside] + ATP [inside] + D-Psicose [outside] => ADP [inside] + Phosphate [inside] + H+ [inside] + D-Psicose [inside] (rxn18473; gapfilling)
H2O [inside] + ATP [inside] + alpha-L-Rhamnose [outside] => ADP [inside] + Phosphate [inside] + H+ [inside] + alpha-L-Rhamnose [inside] (rxn18474; gapfilling)
H2O [inside] + ATP [inside] + L-Rhamnulose [outside] => ADP [inside] + Phosphate [inside] + H+ [inside] + L-Rhamnulose [inside] (rxn18475; gapfilling)
H2O [inside] + ATP [inside] + Volemulose [outside] => ADP [inside] + Phosphate [inside] + H+ [inside] + Volemulose [inside] (rxn18476; gapfilling)
H2O [inside] + ATP [inside] + D-Tagatose [outside] => ADP [inside] + Phosphate [inside] + H+ [inside] + D-Tagatose [inside] (rxn18477; gapfilling)
H2O [inside] + ATP [inside] + butane, 2,3,4-trihydroxy-, (R*,S*)- [outside] => ADP [inside] + Phosphate [inside] + H+ [inside] + butane, 2,3,4-trihydroxy-, (R*,S*)- [inside] (rxn18478; gapfilling)
H2O [inside] + ATP [inside] + alpha-D-Xylose [outside] => ADP [inside] + Phosphate [inside] + H+ [inside] + alpha-D-Xylose [inside] (rxn18479; gapfilling)
H2O [inside] + ATP [inside] + Oligosaccharides [outside] <=> ADP [inside] + Phosphate [inside] + H+ [inside] + Oligosaccharides [inside] (rxn18480; gapfilling)
H2O [inside] + ATP [inside] + 4-Deoxy-beta-D-gluc-4-enuronosyl-(1,3)-N-acetyl-D-galactosamine 6-sulfate [outside] => ADP [inside] + Phosphate [inside] + H+ [inside] + 4-Deoxy-beta-D-gluc-4-enuronosyl-(1,3)-N-acetyl-D-galactosamine 6-sulfate [inside] (rxn18481; gapfilling)
H2O [inside] + ATP [inside] + allolactose [outside] => ADP [inside] + Phosphate [inside] + H+ [inside] + allolactose [inside] (rxn18482; gapfilling)
H2O [inside] + ATP [inside] + alpha-Maltose [outside] => ADP [inside] + Phosphate [inside] + H+ [inside] + alpha-Maltose [inside] (rxn18483; gapfilling)
H2O [inside] + ATP [inside] + beta-Cellobiose [outside] => ADP [inside] + Phosphate [inside] + H+ [inside] + beta-Cellobiose [inside] (rxn18484; gapfilling)
H2O [inside] + ATP [inside] + Cellotriose [outside] => ADP [inside] + Phosphate [inside] + H+ [inside] + Cellotriose [inside] (rxn18485; gapfilling)
H2O [inside] + ATP [inside] + Chitobiose [outside] => ADP [inside] + Phosphate [inside] + H+ [inside] + Chitobiose [inside] (rxn18486; gapfilling)
H2O [inside] + ATP [inside] + (1,6)-beta-galactobiose [outside] => ADP [inside] + Phosphate [inside] + H+ [inside] + (1,6)-beta-galactobiose [inside] (rxn18487; gapfilling)
H2O [inside] + ATP [inside] + trigalacturonate [outside] => ADP [inside] + Phosphate [inside] + H+ [inside] + trigalacturonate [inside] (rxn18488; gapfilling)
H2O [inside] + ATP [inside] + UDP-2,3-diacetamido-2,3-dideoxy-alpha-D-glucuronate [outside] => ADP [inside] + Phosphate [inside] + H+ [inside] + UDP-2,3-diacetamido-2,3-dideoxy-alpha-D-glucuronate [inside] (rxn18489; gapfilling)
H2O [inside] + ATP [inside] + UDP-2,3-diacetamido-2,3-dideoxy-alpha-D-mannuronate [outside] => ADP [inside] + Phosphate [inside] + H+ [inside] + UDP-2,3-diacetamido-2,3-dideoxy-alpha-D-mannuronate [inside] (rxn18490; gapfilling)
H2O [inside] + ATP [inside] + alpha-D-Aldosyl beta-D-fructoside [outside] => ADP [inside] + Phosphate [inside] + H+ [inside] + alpha-D-Aldosyl beta-D-fructoside [inside] (rxn18491; gapfilling)
H2O [inside] + ATP [inside] + alpha-D-Gal-(1->3)-alpha-D-Gal-(1->2)-beta-D-Fru [outside] => ADP [inside] + Phosphate [inside] + H+ [inside] + alpha-D-Gal-(1->3)-alpha-D-Gal-(1->2)-beta-D-Fru [inside] (rxn18492; gapfilling)
H2O [inside] + ATP [inside] + Mannosylfructose 6-phosphate [outside] => ADP [inside] + Phosphate [inside] + H+ [inside] + Mannosylfructose 6-phosphate [inside] (rxn18493; gapfilling)
H2O [inside] + ATP [inside] + Mannosylfructose [outside] => ADP [inside] + Phosphate [inside] + H+ [inside] + Mannosylfructose [inside] (rxn18494; gapfilling)
H2O [inside] + ATP [inside] + Melitose [outside] => ADP [inside] + Phosphate [inside] + H+ [inside] + Melitose [inside] (rxn18495; gapfilling)
H2O [inside] + ATP [inside] + beta-D-Galactosyl-(1->4)-L-rhamnose [outside] => ADP [inside] + Phosphate [inside] + H+ [inside] + beta-D-Galactosyl-(1->4)-L-rhamnose [inside] (rxn18496; gapfilling)
H2O [inside] + ATP [inside] + 2-(acetylamino)-4-O-(2-amino-2-deoxy-beta-D-glucopyranosyl)-2-deoxy-beta-D-glucopyranose [outside] => ADP [inside] + Phosphate [inside] + H+ [inside] + 2-(acetylamino)-4-O-(2-amino-2-deoxy-beta-D-glucopyranosyl)-2-deoxy-beta-D-glucopyranose [inside] (rxn18497; gapfilling)
H2O [inside] + ATP [inside] + Brachiose [outside] => ADP [inside] + Phosphate [inside] + H+ [inside] + Brachiose [inside] (rxn18498; gapfilling)
H2O [inside] + ATP [inside] + mediose [outside] => ADP [inside] + Phosphate [inside] + H+ [inside] + mediose [inside] (rxn18501; gapfilling)
H2O [inside] + ATP [inside] + 3-O-alpha-D-Mannopyranosyl-alpha-D-mannopyranose [outside] => ADP [inside] + Phosphate [inside] + H+ [inside] + 3-O-alpha-D-Mannopyranosyl-alpha-D-mannopyranose [inside] (rxn18502; gapfilling)
H2O [inside] + ATP [inside] + 3-O-(6-O-alpha-D-Xylosylphospho-alpha-D-mannopyranosyl)-alpha-D-mannopyranose [outside] => ADP [inside] + Phosphate [inside] + H+ [inside] + 3-O-(6-O-alpha-D-Xylosylphospho-alpha-D-mannopyranosyl)-alpha-D-mannopyranose [inside] (rxn18503; gapfilling)
H2O [inside] + ATP [inside] + Xylobiose [outside] => ADP [inside] + Phosphate [inside] + H+ [inside] + Xylobiose [inside] (rxn18504; gapfilling)
H2O [inside] + ATP [inside] + 2-O-(4-deoxy-beta-L-threo-hex-4-enopyranuronosyl)-alpha-L-rhamnopyranose [outside] => ADP [inside] + Phosphate [inside] + H+ [inside] + 2-O-(4-deoxy-beta-L-threo-hex-4-enopyranuronosyl)-alpha-L-rhamnopyranose [inside] (rxn18505; gapfilling)
H2O [inside] + ATP [inside] + avilamycin A [outside] => ADP [inside] + Phosphate [inside] + H+ [inside] + avilamycin A [inside] (rxn18506; gapfilling)
H2O [inside] + ATP [inside] + beta-D-4-Deoxy-delta4-GlcA-(1->4)-beta-D-Glc-(1->4)-alpha-L-Rha-(1->3)-beta-D-Glc [outside] => ADP [inside] + Phosphate [inside] + H+ [inside] + beta-D-4-Deoxy-delta4-GlcA-(1->4)-beta-D-Glc-(1->4)-alpha-L-Rha-(1->3)-beta-D-Glc [inside] (rxn18507; gapfilling)
H2O [inside] + ATP [inside] + beta-D-Glc-(1->4)-alpha-L-Rha-(1->3)-beta-D-Glc [outside] => ADP [inside] + Phosphate [inside] + H+ [inside] + beta-D-Glc-(1->4)-alpha-L-Rha-(1->3)-beta-D-Glc [inside] (rxn18508; gapfilling)
H2O [inside] + ATP [inside] + Cellopentaose [outside] => ADP [inside] + Phosphate [inside] + H+ [inside] + Cellopentaose [inside] (rxn18512; gapfilling)
H2O [inside] + ATP [inside] + Cellohexaose [outside] => ADP [inside] + Phosphate [inside] + H+ [inside] + Cellohexaose [inside] (rxn18513; gapfilling)
H2O [inside] + ATP [inside] + (1,3)-beta-xylobiose [outside] => ADP [inside] + Phosphate [inside] + H+ [inside] + (1,3)-beta-xylobiose [inside] (rxn18514; gapfilling)
H2O [inside] + ATP [inside] + L-arabinobiose [outside] => ADP [inside] + Phosphate [inside] + H+ [inside] + L-arabinobiose [inside] (rxn18517; gapfilling)
H2O [inside] + ATP [inside] + L-arabinotriose [outside] => ADP [inside] + Phosphate [inside] + H+ [inside] + L-arabinotriose [inside] (rxn18518; gapfilling)
H2O [inside] + ATP [inside] + Turanose [outside] => ADP [inside] + Phosphate [inside] + H+ [inside] + Turanose [inside] (rxn18523; gapfilling)
H2O [inside] + ATP [inside] + Melezitose [outside] => ADP [inside] + Phosphate [inside] + H+ [inside] + Melezitose [inside] (rxn18524; gapfilling)
H2O [inside] + ATP [inside] + agarobiose [outside] => ADP [inside] + Phosphate [inside] + H+ [inside] + agarobiose [inside] (rxn18528; gapfilling)
H2O [inside] + ATP [inside] + agarotriose [outside] => ADP [inside] + Phosphate [inside] + H+ [inside] + agarotriose [inside] (rxn18529; gapfilling)
H2O [inside] + ATP [inside] + 3,6-anhydro-alpha-L-galactopyranosyl-(1->3)-D-galactose [outside] => ADP [inside] + Phosphate [inside] + H+ [inside] + 3,6-anhydro-alpha-L-galactopyranosyl-(1->3)-D-galactose [inside] (rxn18530; gapfilling)
H2O [inside] + ATP [inside] + neoagarotetraose [outside] => ADP [inside] + Phosphate [inside] + H+ [inside] + neoagarotetraose [inside] (rxn18531; gapfilling)
H2O [inside] + ATP [inside] + neoagarotriose [outside] => ADP [inside] + Phosphate [inside] + H+ [inside] + neoagarotriose [inside] (rxn18532; gapfilling)
H2O [inside] + ATP [inside] + neoagarohexaose [outside] => ADP [inside] + Phosphate [inside] + H+ [inside] + neoagarohexaose [inside] (rxn18533; gapfilling)
H2O [inside] + ATP [inside] + neoagaropentaose [outside] => ADP [inside] + Phosphate [inside] + H+ [inside] + neoagaropentaose [inside] (rxn18534; gapfilling)
H2O [inside] + ATP [inside] + agarohexaose [outside] => ADP [inside] + Phosphate [inside] + H+ [inside] + agarohexaose [inside] (rxn18535; gapfilling)
H2O [inside] + ATP [inside] + agaropentaose [outside] => ADP [inside] + Phosphate [inside] + H+ [inside] + agaropentaose [inside] (rxn18536; gapfilling)
H2O [inside] + ATP [inside] + LS6-G [outside] => ADP [inside] + Phosphate [inside] + H+ [inside] + LS6-G [inside] (rxn18537; gapfilling)
H2O [inside] + ATP [inside] + agaroheptaose [outside] => ADP [inside] + Phosphate [inside] + H+ [inside] + agaroheptaose [inside] (rxn18539; gapfilling)
H2O [inside] + ATP [inside] + neo-lambda-carratetraose [outside] => ADP [inside] + Phosphate [inside] + H+ [inside] + neo-lambda-carratetraose [inside] (rxn18540; gapfilling)
H2O [inside] + ATP [inside] + neo-lambda-carrahexaose [outside] => ADP [inside] + Phosphate [inside] + H+ [inside] + neo-lambda-carrahexaose [inside] (rxn18541; gapfilling)
H2O [inside] + ATP [inside] + neo-lambda-carrabiose [outside] => ADP [inside] + Phosphate [inside] + H+ [inside] + neo-lambda-carrabiose [inside] (rxn18542; gapfilling)
H2O [inside] + ATP [inside] + 2-acetamido-4-O-(2-amino-2-deoxy-beta-D-glucopyranosyl)-2-deoxy-D-glucose [outside] => ADP [inside] + Phosphate [inside] + H+ [inside] + 2-acetamido-4-O-(2-amino-2-deoxy-beta-D-glucopyranosyl)-2-deoxy-D-glucose [inside] (rxn18543; gapfilling)
H2O [inside] + ATP [inside] + 2-amino-4-O-(2-amino-2-deoxy-beta-D-glucopyranosyl)-2-deoxy-beta-D-glucopyranose [outside] => ADP [inside] + Phosphate [inside] + H+ [inside] + 2-amino-4-O-(2-amino-2-deoxy-beta-D-glucopyranosyl)-2-deoxy-beta-D-glucopyranose [inside] (rxn18544; gapfilling)
H2O [inside] + ATP [inside] + alpha-D-glucopyranosyl-(1->4)-[alpha-D-glucopyranosyl-(1->6)]-D-glucose [outside] => ADP [inside] + Phosphate [inside] + H+ [inside] + alpha-D-glucopyranosyl-(1->4)-[alpha-D-glucopyranosyl-(1->6)]-D-glucose [inside] (rxn18545; gapfilling)
H2O [inside] + ATP [inside] + beta-D-glucosaminyl-(1->4)-beta-D-glucosamine-6-phosphate [outside] => ADP [inside] + Phosphate [inside] + H+ [inside] + beta-D-glucosaminyl-(1->4)-beta-D-glucosamine-6-phosphate [inside] (rxn18546; gapfilling)
H2O [inside] + ATP [inside] + Gal-1->2-(GlcUA-1->2)-Man-1->3-Gal [outside] => ADP [inside] + Phosphate [inside] + H+ [inside] + Gal-1->2-(GlcUA-1->2)-Man-1->3-Gal [inside] (rxn18547; gapfilling)
H2O [inside] + ATP [inside] + mannobiose [outside] => ADP [inside] + Phosphate [inside] + H+ [inside] + mannobiose [inside] (rxn18548; gapfilling)
H2O [inside] + ATP [inside] + alpha-Maltose 1-phosphate [outside] => ADP [inside] + Phosphate [inside] + H+ [inside] + alpha-Maltose 1-phosphate [inside] (rxn18549; gapfilling)
H2O [inside] + ATP [inside] + 4-O-beta-D-Mannopyranosyl-D-glucopyranose [outside] => ADP [inside] + Phosphate [inside] + H+ [inside] + 4-O-beta-D-Mannopyranosyl-D-glucopyranose [inside] (rxn18550; gapfilling)
H2O [inside] + ATP [inside] + 3-O-alpha-D-glucopyranosyl-L-rhamnopyranose [outside] => ADP [inside] + Phosphate [inside] + H+ [inside] + 3-O-alpha-D-glucopyranosyl-L-rhamnopyranose [inside] (rxn18551; gapfilling)
H2O [inside] + ATP [inside] + D-Glucosyl-D-mannose [outside] => ADP [inside] + Phosphate [inside] + H+ [inside] + D-Glucosyl-D-mannose [inside] (rxn18553; gapfilling)
H2O [inside] + ATP [inside] + Lactulose [outside] => ADP [inside] + Phosphate [inside] + H+ [inside] + Lactulose [inside] (rxn18554; gapfilling)
H2O [inside] + ATP [inside] + Gentiobiose [outside] => ADP [inside] + Phosphate [inside] + H+ [inside] + Gentiobiose [inside] (rxn18555; gapfilling)
H2O [inside] + ATP [inside] + 3-O-b-D-galactopyranosyl-D-arabinose [outside] => ADP [inside] + Phosphate [inside] + H+ [inside] + 3-O-b-D-galactopyranosyl-D-arabinose [inside] (rxn18556; gapfilling)
H2O [inside] + ATP [inside] + 6-O-alpha-D-galactopyranosyl-D-gluconic acid [outside] => ADP [inside] + Phosphate [inside] + H+ [inside] + 6-O-alpha-D-galactopyranosyl-D-gluconic acid [inside] (rxn18557; gapfilling)
H2O [inside] + ATP [inside] + Sucralose [outside] => ADP [inside] + Phosphate [inside] + H+ [inside] + Sucralose [inside] (rxn18558; gapfilling)
H2O [inside] + ATP [inside] + 1-O-beta-D-glucopyranosyl-D-mannitol [outside] => ADP [inside] + Phosphate [inside] + H+ [inside] + 1-O-beta-D-glucopyranosyl-D-mannitol [inside] (rxn18559; gapfilling)
H2O [inside] + ATP [inside] + Mannobiose [outside] => ADP [inside] + Phosphate [inside] + H+ [inside] + Mannobiose [inside] (rxn18560; gapfilling)
H2O [inside] + ATP [inside] + O-alpha-D-galactopyranosyl-(1->6)-O-alpha-D-galactopyranosyl-(1->2)-4-O-methyl-chiro-inositol [outside] => ADP [inside] + Phosphate [inside] + H+ [inside] + O-alpha-D-galactopyranosyl-(1->6)-O-alpha-D-galactopyranosyl-(1->2)-4-O-methyl-chiro-inositol [inside] (rxn18561; gapfilling)
H2O [inside] + ATP [inside] + Manninotriose [outside] => ADP [inside] + Phosphate [inside] + H+ [inside] + Manninotriose [inside] (rxn18564; gapfilling)
H2O [inside] + ATP [inside] + O-alpha-D-galactopyranosyl-(1->6)-O-alpha-D-galactopyranosyl-(1->2)-1D-chiro-inositol [outside] => ADP [inside] + Phosphate [inside] + H+ [inside] + O-alpha-D-galactopyranosyl-(1->6)-O-alpha-D-galactopyranosyl-(1->2)-1D-chiro-inositol [inside] (rxn18565; gapfilling)
H2O [inside] + ATP [inside] + fagopyritol B3 [outside] => ADP [inside] + Phosphate [inside] + H+ [inside] + fagopyritol B3 [inside] (rxn18566; gapfilling)
H2O [inside] + ATP [inside] + O-alpha-D-galactopyranosyl-(1->6)-O-alpha-D-galactopyranosyl-(1->3)-1D-chiro-inositol [outside] => ADP [inside] + Phosphate [inside] + H+ [inside] + O-alpha-D-galactopyranosyl-(1->6)-O-alpha-D-galactopyranosyl-(1->3)-1D-chiro-inositol [inside] (rxn18567; gapfilling)
H2O [inside] + ATP [inside] + O-alpha-D-galactopyranosyl-(1->6)-O-alpha-D-galactopyranosyl-(1->6)-O-alpha-D-galactopyranosyl-(1->3)-1D-chiro-inositol [outside] => ADP [inside] + Phosphate [inside] + H+ [inside] + O-alpha-D-galactopyranosyl-(1->6)-O-alpha-D-galactopyranosyl-(1->6)-O-alpha-D-galactopyranosyl-(1->3)-1D-chiro-inositol [inside] (rxn18568; gapfilling)
H2O [inside] + ATP [inside] + agarotetraose [outside] => ADP [inside] + Phosphate [inside] + H+ [inside] + agarotetraose [inside] (rxn18569; gapfilling)
H2O [inside] + ATP [inside] + beta-D-apiofuranosyl-(1->6)-D-glucose [outside] => ADP [inside] + Phosphate [inside] + H+ [inside] + beta-D-apiofuranosyl-(1->6)-D-glucose [inside] (rxn18570; gapfilling)
H2O [inside] + ATP [inside] + alpha-D-Galp2,6S2-(1->3)-beta-D-Galp2S-(1->4)-alpha-D-Galp2,6S2-(1->3)-D-Galp2S [outside] => ADP [inside] + Phosphate [inside] + H+ [inside] + alpha-D-Galp2,6S2-(1->3)-beta-D-Galp2S-(1->4)-alpha-D-Galp2,6S2-(1->3)-D-Galp2S [inside] (rxn18571; gapfilling)
H2O [inside] + ATP [inside] + tetraacyldisaccharide-4-phosphate [outside] => ADP [inside] + Phosphate [inside] + H+ [inside] + tetraacyldisaccharide-4-phosphate [inside] (rxn18572; gapfilling)
H2O [inside] + ATP [inside] + Maltose [outside] => ADP [inside] + Phosphate [inside] + H+ [inside] + Maltose [inside] (rxn18573; gapfilling)
H2O [inside] + ATP [inside] + Melibiose [outside] => ADP [inside] + Phosphate [inside] + H+ [inside] + Melibiose [inside] (rxn18574; gapfilling)
H2O [inside] + ATP [inside] + Sucrose [outside] => ADP [inside] + Phosphate [inside] + H+ [inside] + Sucrose [inside] (rxn18575; gapfilling)
H2O [inside] + ATP [inside] + Polar-amino-acids [outside] <=> ADP [inside] + Phosphate [inside] + H+ [inside] + Polar-amino-acids [inside] (rxn18576; gapfilling)
H2O [inside] + ATP [inside] + L-hydroxyarginine [outside] => ADP [inside] + Phosphate [inside] + H+ [inside] + L-hydroxyarginine [inside] (rxn18577; gapfilling)
H2O [inside] + ATP [inside] + D-Asparagine [outside] => ADP [inside] + Phosphate [inside] + H+ [inside] + D-Asparagine [inside] (rxn18578; gapfilling)
H2O [inside] + ATP [inside] + L-Tyrosine [outside] => ADP [inside] + Phosphate [inside] + H+ [inside] + L-Tyrosine [inside] (rxn18579; gapfilling)
H2O [inside] + ATP [inside] + Non-polar-amino-acids [outside] <=> ADP [inside] + Phosphate [inside] + H+ [inside] + Non-polar-amino-acids [inside] (rxn18580; gapfilling)
H2O [inside] + ATP [inside] + D-Valine [outside] => ADP [inside] + Phosphate [inside] + H+ [inside] + D-Valine [inside] (rxn18581; gapfilling)
H2O [inside] + ATP [inside] + 4-fluoro-L-tryptophan [outside] => ADP [inside] + Phosphate [inside] + H+ [inside] + 4-fluoro-L-tryptophan [inside] (rxn18582; gapfilling)
H2O [inside] + ATP [inside] + Selenocysteine [outside] => ADP [inside] + Phosphate [inside] + H+ [inside] + Selenocysteine [inside] (rxn18583; gapfilling)
H2O [inside] + ATP [inside] + L-Phenylalanine [outside] => ADP [inside] + Phosphate [inside] + L-Phenylalanine [inside] + H+ [inside] (rxn18584; gapfilling)
H2O [inside] + ATP [inside] + L-Tryptophan [outside] => ADP [inside] + Phosphate [inside] + L-Tryptophan [inside] + H+ [inside] (rxn18585; gapfilling)
H2O [inside] + ATP [inside] + OLIGOPEPTIDES [outside] <=> ADP [inside] + Phosphate [inside] + H+ [inside] + OLIGOPEPTIDES [inside] (rxn18586; gapfilling)
H2O [inside] + ATP [inside] + D-alpha-glutamine, N2-(N-(N-acetylmuramoyl)-L-alanyl)- [outside] => ADP [inside] + Phosphate [inside] + H+ [inside] + D-alpha-glutamine, N2-(N-(N-acetylmuramoyl)-L-alanyl)- [inside] (rxn18587; gapfilling)
H2O [inside] + ATP [inside] + Gramicidin S [outside] => ADP [inside] + Phosphate [inside] + H+ [inside] + Gramicidin S [inside] (rxn18589; gapfilling)
H2O [inside] + ATP [inside] + Nodularin [outside] => ADP [inside] + Phosphate [inside] + H+ [inside] + Nodularin [inside] (rxn18590; gapfilling)
H2O [inside] + ATP [inside] + Anabaenopeptilide 90B [outside] => ADP [inside] + Phosphate [inside] + H+ [inside] + Anabaenopeptilide 90B [inside] (rxn18591; gapfilling)
H2O [inside] + ATP [inside] + Anabaenopeptilide 90A [outside] => ADP [inside] + Phosphate [inside] + H+ [inside] + Anabaenopeptilide 90A [inside] (rxn18592; gapfilling)
H2O [inside] + ATP [inside] + Nostopeptolide A2 [outside] => ADP [inside] + Phosphate [inside] + H+ [inside] + Nostopeptolide A2 [inside] (rxn18593; gapfilling)
H2O [inside] + ATP [inside] + Nostopeptolide A1 [outside] => ADP [inside] + Phosphate [inside] + H+ [inside] + Nostopeptolide A1 [inside] (rxn18594; gapfilling)
H2O [inside] + ATP [inside] + Nostocyclopeptide A1 [outside] => ADP [inside] + Phosphate [inside] + H+ [inside] + Nostocyclopeptide A1 [inside] (rxn18595; gapfilling)
H2O [inside] + ATP [inside] + Nostocyclopeptide A2 [outside] => ADP [inside] + Phosphate [inside] + H+ [inside] + Nostocyclopeptide A2 [inside] (rxn18596; gapfilling)
H2O [inside] + ATP [inside] + Nostocyclopeptide A3 [outside] => ADP [inside] + Phosphate [inside] + H+ [inside] + Nostocyclopeptide A3 [inside] (rxn18597; gapfilling)
H2O [inside] + ATP [inside] + Barbamide [outside] => ADP [inside] + Phosphate [inside] + H+ [inside] + Barbamide [inside] (rxn18598; gapfilling)
H2O [inside] + ATP [inside] + Curacin A [outside] => ADP [inside] + Phosphate [inside] + H+ [inside] + Curacin A [inside] (rxn18599; gapfilling)
H2O [inside] + ATP [inside] + curacin B [outside] => ADP [inside] + Phosphate [inside] + H+ [inside] + curacin B [inside] (rxn18600; gapfilling)
H2O [inside] + ATP [inside] + aeruginosin 98-b [outside] => ADP [inside] + Phosphate [inside] + H+ [inside] + aeruginosin 98-b [inside] (rxn18601; gapfilling)
H2O [inside] + ATP [inside] + aeruginosin A [outside] => ADP [inside] + Phosphate [inside] + H+ [inside] + aeruginosin A [inside] (rxn18602; gapfilling)
H2O [inside] + ATP [inside] + microginin 690 [outside] => ADP [inside] + Phosphate [inside] + H+ [inside] + microginin 690 [inside] (rxn18603; gapfilling)
H2O [inside] + ATP [inside] + Aeruginopeptin 95B [outside] => ADP [inside] + Phosphate [inside] + H+ [inside] + Aeruginopeptin 95B [inside] (rxn18604; gapfilling)
H2O [inside] + ATP [inside] + Aeruginopeptin 95A [outside] => ADP [inside] + Phosphate [inside] + H+ [inside] + Aeruginopeptin 95A [inside] (rxn18605; gapfilling)
H2O [inside] + ATP [inside] + Aeruginopeptin 228B [outside] => ADP [inside] + Phosphate [inside] + H+ [inside] + Aeruginopeptin 228B [inside] (rxn18606; gapfilling)
H2O [inside] + ATP [inside] + Aeruginopeptin 228A [outside] => ADP [inside] + Phosphate [inside] + H+ [inside] + Aeruginopeptin 228A [inside] (rxn18607; gapfilling)
H2O [inside] + ATP [inside] + Aeruginopeptin 917S-B [outside] => ADP [inside] + Phosphate [inside] + H+ [inside] + Aeruginopeptin 917S-B [inside] (rxn18608; gapfilling)
H2O [inside] + ATP [inside] + Aeruginopeptin 917S-C [outside] => ADP [inside] + Phosphate [inside] + H+ [inside] + Aeruginopeptin 917S-C [inside] (rxn18609; gapfilling)
H2O [inside] + ATP [inside] + Microcystilide A [outside] => ADP [inside] + Phosphate [inside] + H+ [inside] + Microcystilide A [inside] (rxn18610; gapfilling)
H2O [inside] + ATP [inside] + motuporin [outside] => ADP [inside] + Phosphate [inside] + H+ [inside] + motuporin [inside] (rxn18611; gapfilling)
H2O [inside] + ATP [inside] + bistratamide A [outside] => ADP [inside] + Phosphate [inside] + H+ [inside] + bistratamide A [inside] (rxn18612; gapfilling)
H2O [inside] + ATP [inside] + bistratamide B [outside] => ADP [inside] + Phosphate [inside] + H+ [inside] + bistratamide B [inside] (rxn18613; gapfilling)
H2O [inside] + ATP [inside] + bistratamide E [outside] => ADP [inside] + Phosphate [inside] + H+ [inside] + bistratamide E [inside] (rxn18614; gapfilling)
H2O [inside] + ATP [inside] + dendroamide A [outside] => ADP [inside] + Phosphate [inside] + H+ [inside] + dendroamide A [inside] (rxn18615; gapfilling)
H2O [inside] + ATP [inside] + obyanamide [outside] => ADP [inside] + Phosphate [inside] + H+ [inside] + obyanamide [inside] (rxn18616; gapfilling)
H2O [inside] + ATP [inside] + nostocyclamide [outside] => ADP [inside] + Phosphate [inside] + H+ [inside] + nostocyclamide [inside] (rxn18617; gapfilling)
H2O [inside] + ATP [inside] + nostocyclamide M [outside] => ADP [inside] + Phosphate [inside] + H+ [inside] + nostocyclamide M [inside] (rxn18618; gapfilling)
H2O [inside] + ATP [inside] + raocyclamide A [outside] => ADP [inside] + Phosphate [inside] + H+ [inside] + raocyclamide A [inside] (rxn18619; gapfilling)
H2O [inside] + ATP [inside] + raocyclamide B [outside] => ADP [inside] + Phosphate [inside] + H+ [inside] + raocyclamide B [inside] (rxn18620; gapfilling)
H2O [inside] + ATP [inside] + tenuecyclamide A [outside] => ADP [inside] + Phosphate [inside] + H+ [inside] + tenuecyclamide A [inside] (rxn18621; gapfilling)
H2O [inside] + ATP [inside] + tenuecyclamide C [outside] => ADP [inside] + Phosphate [inside] + H+ [inside] + tenuecyclamide C [inside] (rxn18622; gapfilling)
H2O [inside] + ATP [inside] + ulongamide F [outside] => ADP [inside] + Phosphate [inside] + H+ [inside] + ulongamide F [inside] (rxn18623; gapfilling)
H2O [inside] + ATP [inside] + Westiellamide [outside] => ADP [inside] + Phosphate [inside] + H+ [inside] + Westiellamide [inside] (rxn18624; gapfilling)
H2O [inside] + ATP [inside] + symplostatin 1 [outside] => ADP [inside] + Phosphate [inside] + H+ [inside] + symplostatin 1 [inside] (rxn18625; gapfilling)
H2O [inside] + ATP [inside] + scyptolin A [outside] => ADP [inside] + Phosphate [inside] + H+ [inside] + scyptolin A [inside] (rxn18626; gapfilling)
H2O [inside] + ATP [inside] + schizopeptin 791 [outside] => ADP [inside] + Phosphate [inside] + H+ [inside] + schizopeptin 791 [inside] (rxn18627; gapfilling)